MNXR178701: TRANS-RXNAVI-26408.ce.brachyexp.OCTADEC-9-ENE-118-DIOIC-ACID_OCTADEC-9-ENE-118-DIOIC-ACID

Reaction: Octadec-9-ene-1,18-dioic-acid [side 1] = Octadec-9-ene-1,18-dioic-acid [side 2]
Mass and charge balanced. Transport between compartments.
Compounds:
- Octadec-9-ene-1,18-dioic-acid (MNXM12511; chebi:176959), C18H32O4, charge 0, SMILES O=C(O)CCCCCCC/C=C\CCCCCCCC(=O)O

The same reaction in each source database:
- ModelSEED rxn29363 (TRANS-RXNAVI-26408.ce.brachyexp.OCTADEC-9-ENE-118-DIOIC-ACID_OCTADEC-9-ENE-118-DIOIC-ACID): Octadec-9-ene-1,18-dioic-acid [outside] = Octadec-9-ene-1,18-dioic-acid [inside]
